Proposed biosynthetic pathway to the acarviostatins beginning with sedo-heptulose-7-phosphate and D-glucose-1-phosphate
Bioactive Oligosaccharide Natural Products. Emilianne K. McCranie, et al. Nat Prod Rep. ;31(8):1026-1042. PMC5267508, S4

Proposed biosynthetic pathway to the acarviostatins beginning with sedo-heptulose-7-phosphate and D-glucose-1-phosphate. Sct genes correspond to those from the putative acarviostatin pathway while Gac genes are their corresponding homologs found in the acarbose gene cluster from S. glaucescens. Adapted from Guo 2012.
